MNXR170627: reaction in the MetaNetX namespace

Reaction: N(4)-(alpha-D-Man-(1->2)-alpha-D-Man-(1->3)-[alpha-D-Man-(1->3)-[alpha-D-Man-(1->6)]-alpha-D-Man-(1->2)-alpha-D-Man-(1->6)]-beta-D-Man-(1->4)-beta-D-GlcNAc-(1->4)-beta-D-GlcNAc)-L-asparaginyl-[protein] (N-glucan mannose isomer 7A1,2,3B1) (MNXM1090863) + H2O (WATER) = N(4)-(alpha-D-Man-(1->2)-alpha-D-Man-(1->3)-[alpha-D-Man-(1->3)-[alpha-D-Man-(1->6)]-alpha-D-Man-(1->6)]-beta-D-Man-(1->4)-beta-D-GlcNAc-(1->4)-beta-D-GlcNAc)-L-asparaginyl-[protein] (N-glucan mannose isomer 6A1,2,3) (MNXM1090866) + beta-D-mannose (MNXM731842)
Not balanced or not checked.
Compounds:
- N(4)-(alpha-D-Man-(1->2)-alpha-D-Man-(1->3)-[alpha-D-Man-(1->3)-[alpha-D-Man-(1->6)]-alpha-D-Man-(1->2)-alpha-D-Man-(1->6)]-beta-D-Man-(1->4)-beta-D-GlcNAc-(1->4)-beta-D-GlcNAc)-L-asparaginyl-[protein] (N-glucan mannose isomer 7A1,2,3B1) (MNXM1090863; rheaG:14362)
- H2O (WATER; mnx:WATER), H2O, charge 0, SMILES [H]O[H]
- N(4)-(alpha-D-Man-(1->2)-alpha-D-Man-(1->3)-[alpha-D-Man-(1->3)-[alpha-D-Man-(1->6)]-alpha-D-Man-(1->6)]-beta-D-Man-(1->4)-beta-D-GlcNAc-(1->4)-beta-D-GlcNAc)-L-asparaginyl-[protein] (N-glucan mannose isomer 6A1,2,3) (MNXM1090866; rheaG:14366)
- beta-D-mannose (MNXM731842; chebi:28563), C6H12O6, charge 0, SMILES OC[C@H]1O[C@@H](O)[C@@H](O)[C@@H](O)[C@@H]1O

The same reaction in each source database:
- Rhea 56036: N(4)-(alpha-D-Man-(1->2)-alpha-D-Man-(1->3)-[alpha-D-Man-(1->3)-[alpha-D-Man-(1->6)]-alpha-D-Man-(1->2)-alpha-D-Man-(1->6)]-beta-D-Man-(1->4)-beta-D-GlcNAc-(1->4)-beta-D-GlcNAc)-L-asparaginyl-[protein] (N-glucan mannose isomer 7A1,2,3B1) + H2O = N(4)-(alpha-D-Man-(1->2)-alpha-D-Man-(1->3)-[alpha-D-Man-(1->3)-[alpha-D-Man-(1->6)]-alpha-D-Man-(1->6)]-beta-D-Man-(1->4)-beta-D-GlcNAc-(1->4)-beta-D-GlcNAc)-L-asparaginyl-[protein] (N-glucan mannose isomer 6A1,2,3) + beta-D-mannose
